2,6-dimethyl-1,4-benzoquinone
Homo sapiens, Comparative Toxicogenomics Database, MeSH C035577

2,6-dimethyl-1,4-benzoquinone results in increased expression of mRNA:
- NFE2L2 (PMID 26862668)

Interactions in context:
- [2,6-dimethyl-1,4-benzoquinone co-treated with NADP] binds to DCXR protein (PMID 25526675)
